Ligand: AT1G54010
Organism: Arabidopsis thaliana

Receptors in cell-cell communication lists:
- AT2G40270: listed by PlantPhoneDB; from IntAct
- BRL2 (Serine/threonine-protein kinase BRI1-like 2): listed by PlantPhoneDB; from IntAct; from BIOGRID